EC 4.2.1.136: ADP-dependent NAD(P)H-hydrate dehydratase

Other names: (6S)-6-beta-hydroxy-1,4,5,6-tetrahydronicotinamide-adenine-dinucleotide hydro-lyase (ADP-hydrolyzing; NADH-forming); (6S)-beta-6-hydroxy-1,4,5,6-tetrahydronicotinamide-adenine-dinucleotide hydro-lyase(ADP-hydrolyzing)
Class: Lyases (EC 4.-.-.-) > Carbon-oxygen lyases (EC 4.2.-.-) > Hydro-lyases (EC 4.2.1.-)
Reaction catalysed:
- (6S)-NADHX + ADP = AMP + phosphate + NADH + H(+)
- (6S)-NADPHX + ADP = AMP + phosphate + NADPH + H(+)
Rhea reactions: (6S)-NADHX + ADP = AMP + phosphate + NADH + H(+) (RHEA:32223); (6S)-NADPHX + ADP = AMP + phosphate + NADPH + H(+) (RHEA:32235)
Comments:
- Acts equally well on hydrated NADH and hydrated NADPH.
- NAD(P)H spontaneously hydrates to both the (6S)- and (6R)- isomers.
- The enzyme from bacteria consists of two domains, one of which acts as an NAD(P)H-hydrate epimerase that interconverts the two isomers to a 60:40 ratio (cf. EC 5.1.99.6), while the other catalyzes the dehydration.
- Hence the enzyme can restore the complete mixture of isomers into NAD(P)H.
- The enzyme has no activity with ATP, contrary to the enzyme from eukaryotes (cf. EC 4.2.1.93).
Cofactors recorded on its proteins: K(+) (31), Mg(2+) (18)

Swiss-Prot proteins (49 in 49 organisms):
- Aquifex aeolicus (strain VF5): nnr (O67377)
- Archaeoglobus fulgidus (strain ATCC 49558 / DSM 4304 / JCM 9628 / NBRC 100126 / VC-16): nnr (O29407)
- Bacillus subtilis (strain 168): nnrD (P94368)
- Bordetella pertussis (strain Tohama I / ATCC BAA-589 / NCTC 13251): nnrD (Q7VU32)
- Cenarchaeum symbiosum (strain A): nnrD (A0RU82)
- Corynebacterium glutamicum (strain ATCC 13032 / DSM 20300 / JCM 1318 / BCRC 11384 / CCUG 27702 / LMG 3730 / NBRC 12168 / NCIMB 10025 / NRRL B-2784 / 534): nnr (Q8NSS3)
- Coxiella burnetii (strain RSA 493 / Nine Mile phase I): nnr (Q83CM5)
- Dictyoglomus turgidum (strain DSM 6724 / Z-1310): nnr (B8E2P6)
- Enterococcus faecalis (strain ATCC 700802 / V583): nnrD (Q833Y3)
- Escherichia coli (strain K12): nnr (P31806)
- Flavobacterium psychrophilum (strain ATCC 49511 / DSM 21280 / CIP 103535 / JIP02/86): nnrD (A6GXW4)
- Gloeobacter violaceus (strain ATCC 29082 / PCC 7421): nnr (Q7NIE6)
- Haloterrigena turkmenica (strain ATCC 51198 / DSM 5511 / JCM 9101 / NCIMB 13204 / VKM B-1734 / 4k) (Halococcus turkmenicus): nnrD (D2RXF6)
- Helicobacter pylori (strain ATCC 700392 / 26695) (Campylobacter pylori): nnr (P56176)
- Helicobacter pylori (strain J99 / ATCC 700824) (Campylobacter pylori J99): nnr (Q9ZJM4)
- Hyperthermus butylicus (strain DSM 5456 / JCM 9403 / PLM1-5): nnr (A2BLC0)
- Korarchaeum cryptofilum (strain OPF8): nnr (B1L3W1)
- Lactiplantibacillus plantarum (strain ATCC BAA-793 / NCIMB 8826 / WCFS1) (Lactobacillus plantarum): nnrD (F9UN92)
- Lactococcus lactis subsp. lactis (strain IL1403) (Streptococcus lactis): nnrD (Q9CIU7)
- Leishmania braziliensis: LBRM_14_1360 (A4H7T9)
- Leishmania infantum: LINJ_14_1270 (A4HW65)
- Leishmania major: LMJF_14_1190 (Q4QFL5)
- Listeria monocytogenes serovar 1/2a (strain ATCC BAA-679 / EGD-e): nnrD (Q8Y6R2)
- Methanocaldococcus jannaschii (strain ATCC 43067 / DSM 2661 / JAL-1 / JCM 10045 / NBRC 100440) (Methanococcus jannaschii): nnr (Q58981)
- Methanopyrus kandleri (strain AV19 / DSM 6324 / JCM 9639 / NBRC 100938): nnr (Q8TX67)
- Methanospirillum hungatei JF-1 (strain ATCC 27890 / DSM 864 / NBRC 100397 / JF-1): nnr (Q2FT57)
- Methanothermobacter thermautotrophicus (strain ATCC 29096 / DSM 1053 / JCM 10044 / NBRC 100330 / Delta H) (Methanobacterium thermoautotrophicum): nnr (O27324)
- Moorella thermoacetica (strain ATCC 39073 / JCM 9320): nnr (Q2RGI2)
- Mycobacterium leprae (strain TN): nnr (P37391)
- Mycobacterium tuberculosis (strain ATCC 25618 / H37Rv): nnr (P9WF11)
- Mycobacterium tuberculosis (strain CDC 1551 / Oshkosh): nnr (P9WF10)
- Natrialba magadii (strain ATCC 43099 / DSM 3394 / CCM 3739 / CIP 104546 / IAM 13178 / JCM 8861 / NBRC 102185 / NCIMB 2190 / MS3) (Natronobacterium magadii): nnrD (D3SQW0)
- Neisseria gonorrhoeae (strain ATCC 700825 / FA 1090): nnrD (Q5F8G9)
- Neisseria meningitidis serogroup B (strain ATCC BAA-335 / MC58): nnrD1 (Q9JRZ9)
- Nitrosopumilus maritimus (strain SCM1): nnrD (A9A498)
- Pyrobaculum aerophilum (strain ATCC 51768 / DSM 7523 / JCM 9630 / CIP 104966 / NBRC 100827 / IM2): nnr (Q8ZV04)
- Rhodopirellula baltica (strain DSM 10527 / NCIMB 13988 / SH1): nnrD (Q7UFW7)
- Salinibacter ruber (strain DSM 13855 / M31): nnr (Q2S580)
- Staphylococcus aureus (strain NCTC 8325 / PS 47): nnrD (Q2G2P8)
- Streptococcus pneumoniae (strain ATCC BAA-255 / R6): nnrD (Q8DQD2)
- Streptococcus thermophilus: nnrD (P96051)
- Synechocystis sp. (strain ATCC 27184 / PCC 6803 / Kazusa): nnr (P74217)
- Thermanaerovibrio acidaminovorans (strain ATCC 49978 / DSM 6589 / Su883) (Selenomonas acidaminovorans): nnr (D1BAA5)
- Thermodesulfovibrio yellowstonii (strain ATCC 51303 / DSM 11347 / YP87): nnr (B5YIM0)
- Thermofilum pendens (strain DSM 2475 / Hrk 5): nnr (A1S0R2)
- Thermosynechococcus vestitus (strain NIES-2133 / IAM M-273 / BP-1): nnr (Q8DGC3)
- Thermotoga maritima (strain ATCC 43589 / DSM 3109 / JCM 10099 / NBRC 100826 / MSB8): nnr (Q9X024)
- Vibrio cholerae serotype O1 (strain ATCC 39315 / El Tor Inaba N16961): nnr (Q9KMX5)
- Xanthomonas campestris pv. campestris (strain ATCC 33913 / DSM 3586 / NCPPB 528 / LMG 568 / P 25): nnrD (Q8PBP3)
